A lipid-related gene of Macaca mulatta (LIPID MAPS Proteome Database).

Similarity: Belongs to the syntaxin family.
Similarity: Contains t-SNARE coiled-coil homology domain.
KEGG pathways: Phagosome
GO process: cholesterol efflux (IEA); intracellular protein transport (IEA); protein stabilization (IEA); vesicle-mediated transport (IEA)
GO component: BLOC-1 complex (IEA); extracellular vesicular exosome (IEA); membrane raft (IEA); phagocytic vesicle (IEA); SNARE complex (IEA)
Domains: Syntaxin, N-terminal domain; Syntaxin/epimorphin, conserved site; Target SNARE coiled-coil domain; t-SNARE

Together, these records describe STX12, syntaxin 12 (Macaca mulatta).